Glycolysis in Pinus sylvestris (Scotch pine)

Class: Carbohydrate degradation

Sub-pathway: pyruvate from D-glyceraldehyde 3-phosphate
Step 1 of 5: Glyceraldehyde-3-phosphate dehydrogenase, cytosolic, gene GAPC, UniProt P34924, EC 1.2.1.12
  D-glyceraldehyde 3-phosphate + phosphate + NAD(+) = (2R)-3-phospho-glyceroyl phosphate + NADH + H(+) [RHEA:10300]
  Location: Cytoplasm
  Function: Key enzyme in glycolysis that catalyzes the first step of the pathway by converting D-glyceraldehyde 3-phosphate (G3P) into 3-phospho-D-glyceroyl phosphate. Essential for the maintenance of cellular ATP levels and carbohydrate metabolism (By similarity).
